Inhibition of PKR

Organism: Homo sapiens
Source: Reactome R-HSA-169131; GO: negative regulation of defense response to virus (GO:0050687)

Part of: NS1 Mediated Effects on Host Pathways

The key role played by PKR in the innate response to virus infection is emphasized by the large number of viruses that encode PKR inhibitors.

Steps (the source gives no order):

Step 1: NS1 binds PKR
Influenza virus inhibits the host double-stranded-RNA-activated protein kinase (PKR) in several steps. First, PKR binds the viral non-structural protein NS1, an interaction in which the NS1 N terminus is critical. This interaction inhibits PKR dimerization and autophosphorylation, resulting in sustained general protein translation despite the presence of dsRNA. The inhibition of PKR is an indispensable contribution of NS1 to the viral life cycle (Tan & Katze, 1998; Hatada et al, 1999; Bergmann et al, 2000; Li et al, 2006; Dauber et al, 2006; Schierhorn et al, 2017).
Inputs: NS1 dimer + EIF2AK2
Outputs: NS1 Homodimer:PKR Complex
Location: cytosol
Where:
  NS1 dimer = complex of 2 NS1
  NS1 Homodimer:PKR Complex = complex of NS1 dimer, EIF2AK2
References, PMID: 16987984, 10846107, 9781815, 28250123, 16466763, 9971827

Step 2: Binding of NS1 to dsRNA
The ability of viral non-structural protein 1 (NS1) to sequester dsRNA is believed to be one of the primary mechanisms by which NS1 prevents activation of downstream anti-viral signaling pathways.
Inputs: NS1 dimer + FLUAV dsRNA Stranded
Outputs: NS1:viral dsRNA Complex
Location: cytosol
Where:
  NS1:viral dsRNA Complex = complex of NS1 dimer, FLUAV dsRNA Stranded
References, PMID: 14645582

Participating genes (1): EIF2AK2
Influenza A virus (A/Puerto Rico/8/1934(H1N1)) genes: NS